Organism: Homo sapiens
Source: CollecTRI2
Regulator class: candidate transcription cofactor
Content: signed links from curated resources and from text mining of abstracts (ExTRI2); counts in brackets are statements of an increase or a decrease

Activated targets (1):
- MAP3K3 (mitogen-activated protein kinase kinase kinase 3): ExTRI2; PMID 34953447

Repressed targets (1):
- GFAP (glial fibrillary acidic protein): ExTRI2; PMID 34953447

Regulator: TRAF7 (TNF receptor associated factor 7)
